Reaction: Beta-D-Mannosyldiacetylchitobiosyldiphosphodolichol, human uterine homolog + 10 GDP-alpha-D-mannose = 10 GDP + Alpha-D-mannosyl-beta-D-mannosyl-diacylchitobiosyldiphosphodolichol, human uterine homolog
Not balanced or not checked.
Compounds:
- Beta-D-Mannosyldiacetylchitobiosyldiphosphodolichol, human uterine homolog (MNXM1101246; biggM:mpdol_U), C47H80N2O22P2, charge -2, SMILES CC(=O)N[C@H]1[C@H](O[C@H]2[C@H](O)[C@@H](NC(C)=O)[C@@H](OP(=O)([O-])OP(=O)([O-])OCCC(C)CC/C=C(\C)CC/C=C(\C)CC/C=C(\C)CCC=C(C)C)O[C@@H]2CO)O[C@H](CO)[C@@H](O[C@@H]2O[C@H](CO)[C@@H](O)[C@H](O)[C@@H]2O)[C@@H]1O
- GDP-alpha-D-mannose (MNXM1104188; chebi:57527), C16H23N5O16P2, charge -2, SMILES NC1=NC2=C(N=CN2[C@@H]2O[C@H](COP(=O)([O-])OP(=O)([O-])O[C@H]3O[C@H](CO)[C@@H](O)[C@H](O)[C@@H]3O)[C@@H](O)[C@H]2O)C(=O)N1
- GDP (MNXM1103285; chebi:58189), C10H12N5O11P2, charge -3, SMILES NC1=NC2=C(N=CN2[C@@H]2O[C@H](COP(=O)([O-])OP(=O)([O-])[O-])[C@@H](O)[C@H]2O)C(=O)N1
- Alpha-D-mannosyl-beta-D-mannosyl-diacylchitobiosyldiphosphodolichol, human uterine homolog (MNXM1103825; biggM:m1mpdol_U), C53H92N2O27P2, charge 0, SMILES CC(C)=CCC/C(C)=C/CC/C(C)=C/CC/C(C)=C/CCC(C)CCOP(=O)(O)OP(=O)(O)O[C@H]1O[C@H](CO)[C@@H](O[C@@H]2O[C@H](CO)[C@@H](O[C@@H]3O[C@H](CO)[C@@H](O)[C@H](O[C@H]4O[C@H](CO)[C@@H](O)[C@H](O)[C@@H]4O)[C@@H]3O)[C@H](O)[C@H]2N=C(C)O)[C@H](O)[C@H]1N=C(C)O

The same reaction in each source database:
- BiGG: GDP C10H12N5O11P2 + H+ + 0.1 Alpha-D-mannosyl-beta-D-mannosyl-diacylchitobiosyldiphosphodolichol, human uterine homolog = GDP-D-mannose + 0.1 Beta-D-Mannosyldiacetylchitobiosyldiphosphodolichol, human uterine homolog

Names: Glycolipid 1,3-alpha-D-mannosyltransferase (uterus)

Source identifiers: BiGG G13MT_U
MetaNetX MNXR143116
